Organism: Bacillus subtilis 168
Source: SubtiWiki functional category

Genes and their functions:
- acsA (BSU_29680): utilization of acetate, fatty acids
   product: acetyl-CoA synthetase)
   EC: 6.2.1.1
   reaction: acetate + ATP + CoA => acetyl-CoA + AMP + diphosphate (according to UniProt)
   modification: acetylated on Lys-549 by acuA, this results in inactivation [PMID 40089509, 18487328], deacetylated by srtN and acuC, this activates acsA [PMID 19136592]
- acuA (BSU_29690): control of acsA and menE activity
   product: Gcn5-related N-acetyltransferase
   reaction: acetylates (and thereby inactivates) acsA on Lys-549 and menE on Lys-471 [PMID 40089509, 18487328, 19136592, 39422507]
- acuC (BSU_29710): control of acsA activity
   product: acsA deacetylase
   reaction: deacetylates (and thereby activates) acsA (together with srtN) [PMID 19136592]
- cimH (BSU_38770): citrate uptake
   product: transporter for citrate (proton symport)
   reaction: uptake of citrate (symport with protons) under conditions of glutamate deficiency [PMID 40490120, 11566984]
   localization: cell membrane (according to UniProt)
- citH (BSU_39060): citrate uptake
   product: secondary transporter of divalent metal ions/citrate complexes
   localization: cell membrane (according to Swiss-Prot)
- citM (BSU_07610): uptake of citrate and magnesium
   product: Mg2+-citrate transporter
   localization: cell membrane (according to Swiss-Prot)
- citS (BSU_07580): regulation of citrate uptake
   product: two-component sensor kinase
   reaction: autophosphorylation, phosphorylation of citT; ATP + protein L-histidine => ADP + protein N-phospho-L-histidine (according to UniProt)
   effectors: activity may be controlled by interaction with yflP [PMID 14499931]
   modification: autophosphorylation on a His residue
   localization: cell membrane (Heterogeneous) [PMID 16479537]
- citT (BSU_07590): regulation of citrate uptake
   product: two-component response regulator
   reaction: binding to the promoter of the citM-yflN operon and activation of transcription in the presence of citrate [PMID 10972810]
   effectors: phosphorylation likely affects DNA-binding activity
   modification: phosphorylated by citS on an Asp residue
   localization: cytoplasm (according to Swiss-Prot)
- cstA (BSU_28710): uptake of pyruvate
   product: putative pyruvate transporter, carbon starvation-induced protein
   reaction: pyruvate:H+ symport [PMID 29061664]
   localization: membrane (according to UniProt)
- dctB (BSU_04440): sensing of C4-dicarboxylates
   product: C4-dicarboxylate binding protein
   reaction: not involved in C4-dicarboxylate transport  [PMID 24375102]; acts as co-sensor for dctS  [PMID 24375102]
   localization: secreted (according to Swiss-Prot)
- dctP (BSU_04470): uptake of succinate, fumurate, malate and oxaloacetate
   product: C4-dicarboxylate transport protein
   reaction: uptake of succinate, fumurate, malate and oxaloacetate via proton symport [PMID 20363944]; acts as co-sensor for dctS  [PMID 24375102]
   localization: cell membrane (according to Swiss-Prot)
- dctR (BSU_04460): regulation of the dctS-dctR-dctP operon
   product: two-component response regulator
   effectors: phosphorylation likely affects DNA-binding activity
   modification: phosphorylated by dctS on an Asp residue
   localization: cytoplasm (according to Swiss-Prot)
- dctS (BSU_04450): regulation of the dctS-dctR-dctP operon
   product: two-component sensor kinase
   reaction: autophosphorylation, phosphorylation of dctR; ATP + protein L-histidine => ADP + protein N-phospho-L-histidine (according to UniProt)
   effectors: dctB and dctP act as co-sensors with dctS [PMID 24375102]
   modification: autophosphorylation on a His residue
   localization: cell membrane (according to Swiss-Prot)
- lutA (BSU_34050): lactate utilization
   product: lactate oxidase
   reaction: oxidation of lactate to pyruvate [PMID 19201793]
- lutB (BSU_34040): lactate utilization
   product: lactate oxidase
   reaction: oxidation of lactate to pyruvate [PMID 19201793]
   cofactors: [4Fe-4S] cluster
   modification: phosphorylated on Arg-33 [PMID 22517742]
- lutC (BSU_34030): utilization of lactate
   reaction: oxidation of lactate to pyruvate [PMID 19201793]
   modification: phosphorylated on Arg-97 [PMID 22517742]
- lutP (BSU_34190): lactate uptake
   product: lactate permease
   reaction: lactate uptake [PMID 19201793]
   localization: membrane [PMID 18763711]
- lutR (BSU_34180): control of lactate utilization
   product: transcriptional repressor, (GntR family)
   reaction: transcriptional repressor of the lutA-lutB-lutC operon [PMID 19201793]
   effectors: lactate acts as molecular inducer [PMID 19201793]
- maeA (BSU_37050): malate utilization
   product: NAD-dependent malate dehydrogenase
   EC: 1.1.1.38
   reaction: (S)-malate + NAD+ => CO2 + NADH + pyruvate (according to UniProt); H+ + oxaloacetate => CO2 + pyruvate (according to UniProt)
   cofactors: NAD+
- maeN (BSU_31580): malate uptake
   product: Na+/malate symporter
   localization: cell membrane (according to UniProt)
- malK (BSU_31520): regulation of malate uptake
   product: two-component sensor kinase
   reaction: autophosphorylation, phosphorylation of malR; ATP + protein L-histidine => ADP + protein N-phospho-L-histidine (according to UniProt)
   modification: autophosphorylation on a His residue
   localization: cell membrane (according to UniProt)
- malR (BSU_31530): regulation of malate uptake
   product: two-component response regulator
   effectors: phosphorylation likely affects DNA-binding activity
   modification: phosphorylated by malK on an Asp residue
   localization: cytoplasm (according to Swiss-Prot)
- malS (BSU_29880): malate utilization
   product: malate dehydrogenase (decarboxylating)
   EC: 1.1.1.38
   reaction: (S)-malate + NAD+ => CO2 + NADH + pyruvate (according to UniProt); H+ + oxaloacetate => CO2 + pyruvate (according to UniProt)
- mleA (BSU_23550): malate utilization
   product: NAD+-dependent malate dehydrogenase
   EC: 1.1.1.38
   reaction: (S)-malate + NAD+ => CO2 + NADH + pyruvate (according to UniProt); H+ + oxaloacetate => CO2 + pyruvate (according to UniProt)
- mleN (BSU_23560): malate uptake
   product: malate-H+/Na+-lactate antiporter
   reaction: uptake of D-asparagine [PMID 38193659]
   localization: membrane associated [PMID 18763711]
- pftA (BSU_28910): uptake of pyruvate
   product: pyruvate transporter
   reaction: uptake of pyruvate [PMID 28974613]
   localization: cell membrane [PMID 28974613]
- pftB (BSU_28900): uptake of pyruvate
   product: pyruvate transporter
   reaction: uptake of pyruvate [PMID 28974613]
   localization: cell membrane [PMID 28974613]
- ybaR (BSU_01580): uptake of fumarate
   product: fumarate:proton symporter
   localization: cell membrane (according to UniProt)
- ycsA (BSU_04000): utilization of tartrate
   product: tartrate dehydrogenase
   EC: 1.1.1.93
   reaction: L-tartrate + NAD+ => oxaloglycolate + NADH [PMID 38127181]; dihydroxyfumarate + NADH => L-tartrate + NAD+ [PMID 38127181]; meso-tartrate + NAD+ => D-glycerate + CO2 + NADH [PMID 38127181]
   cofactors: Mn2+ [PMID 38127181]
- ydaP (BSU_04340): utilization of pyruvate
   product: pyruvate:quinone oxidoreductases
   reaction: pyruvate + menaquinone => acetate + menaquinol + CO2 [PMID 36758662]
   cofactors: FAD [PMID 36758662]; TPP [PMID 35988322]; Mg2+ [PMID 36758662]
   localization: peripheral membrane proteins bound to the cytoplasmatic side of the membrane [PMID 36758662]
- yflS (BSU_07570): malate uptake
   product: malate transporter
   reaction: uptake of malate
   localization: cell membrane (according to UniProt); spore membrane [PMID 30602489]
- yoaB (BSU_18540): uptake of alpha-ketoglutarate
   product: 2-oxoglutarate permease (proton symporter)
   localization: membrane [PMID 18763711]
- yraO (BSU_26860): citrate uptake
   product: citrate uptake via proton symport
   localization: cell membrane (according to UniProt)
- ytsJ (BSU_29220): malate utilization, balancing of the NADPH pool
   product: bifunctional malic/malolactic enzyme
   EC: 1.1.1.38
   reaction: (S)-malate + NADP+ => CO2 + NADPH + pyruvate [PMID 33824210]; malate => lactate + CO2 [PMID 33824210]
   cofactors: NADP+
   effectors: in the presence of excess NADPH, the enzyme switches from oxidative pyruvate formation to non-oxidative lactate formation [PMID 33824210]
   modification: phosphorylated on Arg-27 [PMID 31221751]
   localization: Cytoplasm (Homogeneous) [PMID 16479537]

This is the category Utilization of organic acids

Parent categories: Metabolism > Carbon metabolism > Utilization of specific carbon sources
